# PDGF receptor alpha - PDGF-AA complex
Organism: Mus musculus
Complex Portal accession: CPX-2899
Also called: PDGFRA-PDGFA complex; PDGFRA-PDGFA heterotetramer; PDGFR alpha - PDGF-AA heterotetramer; PDGFR alpha - PDGF-AA complex; PDGF receptor alpha - PDGF-AA heterotetramer
Assembly: Heterotetramer

Platelet-derived growth factor (PDGF) receptor alpha (PDGFRalpha) that is activated by its bound ligand, PDGF A-chain. PDGFRalpha is a tyrosine-protein kinase that acts as a cell-surface receptor for PDGFA, and its related B- and C-chains, PDGFB (P31240) and PDGFC (Q8CI19). It autophosphorylates on multiple tyrosines upon ligand binding initiating several signalling cascades and phosphorylation of downstream targets. Is a potent mitogen for cells of mesenchymal origin. Plays an essential role in the regulation of embryonic development, cell proliferation, survival and chemotaxis. Required for normal lung alveolar septum formation during embryogenesis, normal development of the gastrointestinal tract, normal development of Leydig cells and spermatogenesis. Required for normal oligodendrocyte development and normal myelination in the spinal cord and cerebellum. Plays an important role in wound healing.

Properties: Heterotetramer, consisting of a dimeric ligand, PDGF-AA (CPX-2893), and a receptor, PDGFRalpha, that dimerises upon ligand binding.

Gene Ontology: peptidyl-tyrosine autophosphorylation (GO:0038083); platelet-derived growth factor alpha-receptor activity (GO:0005018); platelet-derived growth factor receptor binding (GO:0005161); platelet-derived growth factor receptor-alpha signaling pathway (GO:0035790); growth factor activity (GO:0008083); platelet-derived growth factor receptor-ligand complex (GO:1990270)

Components:
- Pdgfa (Platelet-derived growth factor subunit A, UniProt P20033), 2 copies
- Pdgfra (Platelet-derived growth factor receptor alpha, UniProt P26618), 2 copies

EC: 2.7.10.1
Evidence: biological system reconstruction evidence based on orthology evidence used in manual assertion (ECO:0005544)
References: PMID 8440724, PMID 15207811